Equation: a 5'-end 5'-phospho-ribonucleoside-RNA + H2O = a 5'-end dephospho-ribonucleoside-RNA + phosphate
Left side:
- a 5'-end 5'-phospho-ribonucleoside-RNA: GENERIC:15179; reactive part 5'-end ribonucleotide residue (CHEBI:138282)
- H2O [water]: CHEBI:15377; formula H2O, charge 0; SMILES O
Right side:
- a 5'-end dephospho-ribonucleoside-RNA: GENERIC:13936; reactive part 5'-end 5'-dephospho ribonucleotide residue (CHEBI:138284)
- phosphate [hydrogenphosphate]: CHEBI:43474; formula HO4P, charge -2; SMILES O=P([O-])([O-])O
Reaction SMILES (left to right): *O[C@H]1[C@@H](O)[C@H](*)O[C@@H]1COP(=O)([O-])[O-].[H]O[H]>>*O[C@H]1[C@@H](O)[C@H](*)O[C@@H]1CO.O=P([O-])([O-])O
Status: approved, chemically balanced.

Literature: PMID:4289819

Enzyme classification: EC 3.1.3.33, polynucleotide 5'-phosphatase
Gene Ontology function: GO:0004651 polynucleotide 5'-phosphatase activity
Cross-references: MetaCyc RXN-21861; KEGG R02249
Rhea entry RHEA:67772.
